# Inner membrane transporter ygjI (ygjI, b3078, UniProt P42590)

Organism: Escherichia coli K-12 MG1655
Location: Cell inner membrane; Multi-pass membrane protein
General function: Involved in amino acid transmembrane transporter activity

## Gene Ontology
Component: cell part; membrane
Function: active transmembrane transporter activity; amine transmembrane transporter activity; amino acid transmembrane transporter activity; transmembrane transporter activity; transporter activity
Process: amine transport; amino acid transport; establishment of localization; transmembrane transport; transport

## References
PMID 9278503, PMID 15919996, PMID 16738553, PMID 16397293